Arabidopsis thaliana: enzymatic reactions outside pathways, EC 1.14 (part 3 of 3)

Source: AraCyc

Reactions (part 3 of 3):
- an N6-methyladenine in mRNA + 2-oxoglutarate + dioxygen <=> an adenine in mRNA + formaldehyde + succinate + CO2 (EC 1.14.11.53; RXN-17811)
   enzyme: mRNA N(6)-methyladenine demethylase, encoded by AT2G48080, AT1G14710, AT1G48980, AT2G17970, AT4G36090, AT4G02940
- (E)-(indol-3-yl)acetaldehyde oxime + dioxygen + a reduced [NADPH-hemoprotein reductase] => 2-hydroxy-2-(1H-indol-3-yl)acetonitrile + H2O + an oxidized [NADPH-hemoprotein reductase] (EC 1.14.14; RXN-20041)
   enzyme: enzyme, encoded by AT2G30750
- formononetin + dioxygen + a reduced [NADPH-hemoprotein reductase] => calycosin + H2O + an oxidized [NADPH-hemoprotein reductase] (EC 1.14.14.88; RXN-3762)
   enzyme: Cytochrome P450 81F2, encoded by AT5G57220; evidence: PMID 21317374. Note: In Arabidopsis, there are four members in the CYP81F subfamily. Heterologous expression and enzyme assay indicated that all four catalyzed the conversion of I3M to 1OH-I3M. However, Genetics data indicated that CYP81F4 is mainly responsible for the generation of 1MO-I3M, the downstream methylated product of 1OH-I3M, in vivo. 1MO-I3M was virtually absent in CYP81F4 knockout mutants [PMID 21317374]. CYP81F1, CYP81F2 and CYP81F3, but not CYP81F4, catalyzed the conversion of I3M to 4OH-I3M. But mutant glucosinolate profiling data only supported the in vivo role of CYP81F2 and CYP81F3. The biological role of CYP81F1 remains to be identified [PMID 21317374].
   enzyme: isoflavone 3'-hydroxylase, encoded by AT4G37310
   enzyme: Cytochrome P450 81F3, encoded by AT4G37400; evidence: PMID 21317374. Note: In Arabidopsis, there are four members in the CYP81F subfamily. Heterologous expression and enzyme assay indicated that all four catalyzed the conversion of I3M to 1OH-I3M. However, Genetics data indicated that CYP81F4 is mainly responsible for the generation of 1MO-I3M, the downstream methylated product of 1OH-I3M, in vivo. 1MO-I3M was virtually absent in CYP81F4 knockout mutants [PMID 21317374]. CYP81F1, CYP81F2 and CYP81F3, but not CYP81F4, catalyzed the conversion of I3M to 4OH-I3M. But mutant glucosinolate profiling data only supported the in vivo role of CYP81F2 and CYP81F3. The biological role of CYP81F1 remains to be identified [PMID 21317374].
- coniferyl alcohol + a reduced [NADPH-hemoprotein reductase] + dioxygen => 5-hydroxy-coniferyl-alcohol + H2O + an oxidized [NADPH-hemoprotein reductase] (EC 1.14.14; RXN-1144)
   enzyme: ferulate 5-hydroxylase, encoded by FAH1 (AT4G36220); evidence: PMID 10468559. Note: Although ferulate is a substrate of ferulate 5-hydroxylase when the enzyme was assayed in vitro, the Km for ferulate is 1000 times higher than that of coniferaldehyde and coniferalcohol.
- (+)-7-epi-jasmonoyl-L-phenylalanine + a reduced [NADPH-hemoprotein reductase] + dioxygen => (+)-7-epi-12-hydroxyjasmonoyl-L-phenylalanine + an oxidized [NADPH-hemoprotein reductase] + H2O (EC 1.14.14.48; RXN-18483)
   enzyme: jasmonoyl-L-amino acid 12-hydroxylase, encoded by AT5G63450, AT3G01900
   enzyme: jasmonoyl-phenylalanine-12-hydroxylase, encoded by CYP94B3 (AT3G48520); evidence: PMID 21516464. Note: CYP94B3 is a jasmonoyl-isoleucine-12-hydroxylase that catalyzes the formation of 12-hydroxyjasmonoyl-isoleucine (12-OH-JA-Ile) from jasmonoyl-isoleucine (JA-Ile). The enzymatic activity of this protein has been demonstrated by heterologous expression in yeast microsomes. Furthermore, a cyp94b3-1 Arabidopsis mutant accumulates elevated levels of JA-Ile and reduced levels of 12-OH-JA-Ile [PMID 21516464]. By reducing the levels of this the biologically active phytohormone, CYP94B3 attenuates the jasmonic acid signaling cascade. Notably, CYP94B3 transcript levels rise in response to wounding suggesting that CYP94B3 might be part of a negative feedback control pathway. In accordance with this model, plants over-expressing CYP94B3 have several phenotypes indicative of reduced jasmonic acid levels, such as reduced pollen viability, aberrant flower and silique development, and increased susceptibility to a generalist insect (Spodoptera exigua) [PMID 21516464]. However, 12-OH-JA-Ile can still promote some binding of COI1 to JAZ repressor proteins, which should activate the JA signaling cascade. These findings indicate that 12-OH-JA-Ile may play a complex role in mediating jasmonate-releated responses [PMID 21516464].
- a 4-hydroxy-3-polyprenylbenzoate + dioxygen + a reduced ferredoxin [iron-sulfur] cluster + H+ => a 3,4-dihydroxy-5-all-trans-polyprenylbenzoate + H2O + an oxidized ferredoxin [iron-sulfur] cluster (EC 1.14.15.45; RXN-24909)
   enzyme: 4-hydroxy-3-polyprenylbenzoate 5-hydroxylase, encoded by AT3G24200
- a [procollagen]-L-lysine + dioxygen + 2-oxoglutarate => a [procollagen]-(5R)-5-hydroxy-L-lysine + CO2 + succinate (EC 1.14.11.4; PROCOLLAGEN-LYSINE-5-DIOXYGENASE-RXN)
   enzyme: procollagen-lysine 5-dioxygenase, encoded by AT1G22950, AT1G48740, AT1G78280, AT5G43660, AT1G48700, AT3G18210, AT5G06550, AT5G63080
- a jasmonoyl-L-amino acid + a reduced [NADPH-hemoprotein reductase] + dioxygen => a 12-hydroxyjasmonoyl-L-amino acid + an oxidized [NADPH-hemoprotein reductase] + H2O (EC 1.14.14.48; RXN-18489)
   enzyme: jasmonoyl-L-amino acid 12-hydroxylase, encoded by AT5G63450, AT3G01900
- loganin + dioxygen + a reduced [NADPH-hemoprotein reductase] => secologanin + H2O + an oxidized [NADPH-hemoprotein reductase] (EC 1.14.19.62; 1.3.3.9-RXN)
   enzyme: CYP735A1, encoded by CYP735A1 (AT5G38450); evidence: PMID 15280363
   enzyme: secologanin synthase, encoded by AT3G14630, AT3G14610, AT1G17060
- an ω-(methylsulfanyl)-alkyl-glucosinolate + dioxygen + NADPH + H+ => an ω-(methylsulfinyl)alkyl-glucosinolate + H2O + NADP+ (EC 1.14.13.237; RXN-18213)
   enzyme: Flavin-containing monooxygenase FMO GS-OX5, encoded by GS-OX5 (AT1G12140); evidence: PMID 18799661
   enzyme: Flavin-containing monooxygenase FMO GS-OX4, encoded by GS-OX4 (AT1G62570); evidence: PMID 18799661
   enzyme: aliphatic glucosinolate S-oxygenase, encoded by AT5G07800, AT1G62600
   enzyme: Flavin-containing monooxygenase FMO GS-OX1, encoded by GS-OX1 (AT1G65860)
   enzyme: glucosinolate S-oxygenase, encoded by GS-OX2 (AT1G62540)
   enzyme: Flavin-containing monooxygenase FMO GS-OX3, encoded by GS-OX3 (AT1G62560)
- (22R)-22,26-dihydroxycholesterol + dioxygen + a reduced [NADPH-hemoprotein reductase] => (22R)-22-hydroxycholesterol-26-al + H2O + an oxidized [NADPH-hemoprotein reductase] (EC 1.14.14; RXN-24031)
   enzyme: enzyme, encoded by AT3G56630, AT1G34540
- a [histone H3] N6,N6,N6-trimethyl-L-lysine-9 + 2-oxoglutarate + dioxygen => a [histone H3] N6-methyl-L-lysine-9 + formaldehyde + succinate + CO2 (EC 1.14.11.66; RXN-20642)
   enzyme: [histone H3]-trimethyl-L-lysine(9) demethylase, encoded by AT5G46910
- a 2-methoxy-6-(all-trans-polyprenyl)phenol + dioxygen + a reduced ferredoxin [iron-sulfur] cluster + H+ => a 2-methoxy-6-all-trans-polyprenyl-1,4-benzoquinol + H2O + an oxidized ferredoxin [iron-sulfur] cluster (EC 1.14.15.46; RXN-24913)
   enzyme: 2-methoxy-6-polyprenylphenol 4-hydroxylase, encoded by AT3G24200
- a [histone H3] N6,N6,N6-trimethyl-L-lysine-4 + 3 2-oxoglutarate + 3 dioxygen => a [histone H3]-L-lysine-4 + 3 succinate + 3 formaldehyde + 3 CO2 (EC 1.14.11.67; RXN-20594)
   enzyme: [histone H3]-trimethyl-L-lysine(4) demethylase, encoded by AT4G12620, AT2G34880, AT4G20400, AT1G08620, AT1G30810, AT1G63490, AT5G04240
- (2R,6Z)-2-hydroxy-6-(hydroxymethylidene)-2,5-dimethylcyclohex-4-ene-1,3-dione + dioxygen + 2-oxoglutarate => stipitaldehyde + succinate + CO2 + H2O (EC 1.14.20; RXN-16827)
   enzyme: enzyme, encoded by AT4G16765, AT1G35190, AT3G46490, AT3G46500
- a flavonoid + dioxygen + a reduced [NADPH-hemoprotein reductase] => a 3'-hydroxy-flavonoid + H2O + an oxidized [NADPH-hemoprotein reductase] (EC 1.14.14.82; FLAVONOID-3-MONOOXYGENASE-RXN)
   enzyme: flavonoid 3'-monooxygenase, encoded by AT2G46660, AT1G01190, AT3G61880
   enzyme: flavonoid 3'-monooxygenase, encoded by CYP75B1 (AT5G07990); evidence: PMID 11030432. Note: TargetP location: * The gene encoding the flavonoid 3'-hydroxylase in Arabidopsis thaliana was isolated and its molecular function verfied by recombinant expression in yeast. The enzyme converted both naringenin and dihydrokaempferol into the corresponding 3',4'-hydroxylated products, i.e. eriodictyol and dihydroquercetin respectively. The enzyme has been characterized as a cytochrome P450-dependent monooxygenase and was highly expressed in senescing leaves, flowers and siliques [PMID 11030432]
- (+)-piperitol + a reduced [NADPH-hemoprotein reductase] + dioxygen => (+)-sesamin + an oxidized [NADPH-hemoprotein reductase] + H2O (EC 1.14.19.74; RXN-8696)
   enzyme: (+)-piperitol/(+)-sesamin synthase, encoded by AT1G66540, AT2G23220, AT5G36220, AT4G37360, AT5G10600, AT4G37340, AT2G23190
- oleoyl-CoA + a reduced [NADPH-hemoprotein reductase] + dioxygen => 18-hydroxyoleoyl-CoA + an oxidized [NADPH-hemoprotein reductase] + H2O (EC 1.14.14.129; RXN-1063)
   enzyme: CYP86A8 monooxygenase, encoded by CYP86A8 (AT2G45970); evidence: PMID 11493698. Note: CYP86A8 hydroxylates fatty acids of various chain lengths, but the highest activity was observed with palmitate and oleate as substrates [PMID 11493698]. Arabidopsis mutants in CYP86A8 displayed defects in cuticle formation, which indicated a physiological role of CYP86A8 in cutin biosynthesis [PMID 11493698].
   enzyme: oleate ω-hydroxylase, encoded by CYP86A2 (AT4G00360); evidence: PMID 15241470, 17427946. Note: CYP86A2 is involved in cutin biosynthesis. The Arabidopsis CYP86A2 mutant plants had an altered leaf cuticle structure. Cutin content in inflorescence stems was reduced by 70% in the mutants, when compared to wild type plants [PMID 15241470]. Microsome fractions of insect cells expressing CYP86A2 was shown to hydroxylate oleate [PMID 17427946]. Palmitate was not tested as a substrate in the assay.
   enzyme: fatty acid ω-hydroxylase, encoded by CYP94C1 (AT2G27690); evidence: PMID 17868380. Note: The Arabidopsis enzyme was expressed in yeast. It had highest ω-hydroxylase activity with 9,10-epoxystearic acid, while also metabolized lauric acid (C12:0) and C18 unsaturated fatty acids. The enzyme activity with palmitic acid was low. When assayed with lauric acid, in addition to ω-hydroxylauric acid, a dicarboxylate derivative of lauric acid was detected after prolonged incubation. It indicates that CYP94C1 is capable of oxidizing fatty acids all the way to their dicarboxylate derivatives (so called ω-oxidation pathway).
   enzyme: oleate omega-hydroxylase, encoded by CYP86A1 (AT5G58860); located in endoplasmic reticulum; evidence: PMID 18544608, 9500987. Note: CYP86A1 is specifically expressed in roots and is involved in root suberin biosynthesis. Arabidopsis CYP86A1 mutants had a significant reduction of root suberin monomer contents, most notably omega-hydroxyacids of chain length C16 and C18, and alpha,omega-diacids with chain length C16-C20. Among the CYP86 and CYP94 fatty acid omega-hydroxylase subfamilies, CYP86A1 is so far the only one identified to be involved in suberin biosynthesis [PMID 18544608]. The catalytic activity of CYP86A1 was demonstrated in microsomes from yeast expressing the Arabidopsis gene [PMID 9500987]. CYP86A1 was clearly shown a fatty acid omega-hydroxylase that metabolized saturated and unsaturated mid to long chain fatty acids. The highest catalytic activity was found with palmitate, followed by oleate. Stearate, however, was not metabolized by CYP86A1.
   enzyme: oleate ω-hydroxylase, encoded by CYP86A1 (AT5G58860); located in endoplasmic reticulum; evidence: PMID 18544608, 9500987. Note: CYP86A1 is specifically expressed in roots and is involved in root suberin biosynthesis. Arabidopsis CYP86A1 mutants had a significant reduction of root suberin monomer contents, most notably omega-hydroxyacids of chain length C16 and C18, and alpha,omega-diacids with chain length C16-C20. Among the CYP86 and CYP94 fatty acid omega-hydroxylase subfamilies, CYP86A1 is so far the only one identified to be involved in suberin biosynthesis [PMID 18544608]. The catalytic activity of CYP86A1 was demonstrated in microsomes from yeast expressing the Arabidopsis gene [PMID 9500987]. CYP86A1 was clearly shown a fatty acid omega-hydroxylase that metabolized saturated and unsaturated mid to long chain fatty acids. The highest catalytic activity was found with palmitate, followed by oleate. Stearate, however, was not metabolized by CYP86A1.
   enzyme: oleate ω-hydroxylase, encoded by CYP86A4 (AT1G01600); evidence: PMID 19959665, 17427946. Note: CYP86A4 is highly expressed in flowers and is involved in cutin biosynthesis in flower tissues. Flower cutin monomer content of mutant plants had a 45-58% reduction in 16-hydroxypalmitate, 10,16-dihydroxypalmitate, and 1,16-hexadecanedioic acid [PMID 19959665]. Microsome fractions of insect cells expressing CYP86A4 was shown to hydroxylate oleate [PMID 17427946]. Palmitate was not tested as a substrate in the assay.
- a [histone H3] N6,N6,N6-trimethyl-L-lysine-36 + 2 2-oxoglutarate + 2 dioxygen => a [histone H3] N6-methyl-L-lysine-36 + 2 formaldehyde + 2 succinate + 2 CO2 (EC 1.14.11.69; RXN-20643)
   enzyme: [histone H3]-trimethyl-L-lysine(36) demethylase, encoded by AT5G19840, AT3G20810
- scopoletin + 2-oxoglutarate + dioxygen => fraxetin + succinate + CO2 (EC 1.14.11.60; RXN-20027)
   enzyme: scopoletin 8-hydroxylase, encoded by AT3G12900
- a [histone H3] N6,N6-dimethyl-L-lysine-9 + 2-oxoglutarate + dioxygen => a [histone H3]-L-lysine-9 + formaldehyde + succinate + CO2 (EC 1.14.11.65; RXN-20641)
   enzyme: [histone H3]-dimethyl-L-lysine(9) demethylase, encoded by AT1G62310, AT3G07610, AT4G00990, AT1G11950, AT4G21430
- 1-(tetracosanoyl)-2-acyl-[glycerolipid] + dioxygen + a ferrocytochrome b5 + H+ => 1-[(15Z)-tetracos-15-enoyl]-2-acyl-[glycerolipid] + H2O + a ferricytochrome b5 (EC 1.14.19.75; RXN-16237)
   enzyme: very-long-chain acyl-lipid omega-9 desaturase, encoded by AT1G06100, AT1G06360
   enzyme: Delta-9 desaturase-like 4 protein, encoded by AT1G06350; evidence: PMID 23175755
   enzyme: Delta-9 acyl-lipid desaturase 1, encoded by AT1G06080; evidence: PMID 23175755
   enzyme: Delta-9 desaturase-like 1 protein, encoded by AT1G06090; evidence: PMID 23175755
   enzyme: Delta-9 desaturase-like 3 protein, encoded by AT1G06120; evidence: PMID 23175755
   enzyme: Delta-9 acyl-lipid desaturase 2, encoded by AT2G31360; evidence: PMID 23175755
- a (2R)-2-hydroxy fatty acid + dioxygen => a fatty acid + CO2 + H2O (EC 1.14.18.12; RXN-21180)
   enzyme: 2-hydroxy fatty acid dioxygenase, encoded by AT1G74440, AT1G18720
- 2 H+ + salicylate + dioxygen + NADH => catechol + CO2 + H2O + NAD+ (EC 1.14.13.1; SALICYLATE-1-MONOOXYGENASE-RXN)
   enzyme: salicylate 1-monooxygenase, encoded by AT5G05320, AT4G38540, AT2G29720, AT2G35660
- 6-deoxocathasterone + dioxygen + a reduced [NADPH-hemoprotein reductase] => (22S)-22-hydroxy-5α-campestan-3-one + H2O + an oxidized [NADPH-hemoprotein reductase] (EC 1.14.19.79; RXN-4228)
   enzyme: 3beta,22alpha-dihydroxysteroid 3-dehydrogenase, encoded by CYP90A1 (AT5G05690); evidence: PMID 8612270
- α-carotene + dioxygen + a reduced [NADPH-hemoprotein reductase] => α-cryptoxanthin + an oxidized [NADPH-hemoprotein reductase] + H2O (EC 1.14.14.158; RXN-12226)
   enzyme: carotene epsilon-hydroxylase, encoded by AT4G15110
   enzyme: carotene beta-ring hydroxylase, encoded by LUT5 (AT1G31800); evidence: PMID 16492736. Note: A number of Arabidopsis thaliana mutants affected in the LUT5 gene were shown to be defective in the production of lutein (18% reduction) and accumulates two lutein biosynthesis-intermediate compounds: α-carotene and α-cryptoxanthin. Moreover, a reduction in total amounts of β,β-carotenoids is observed alongside an increase in total β,ε-carotenoids [PMID 16492736]. It is therefore thought that the protein encoded by this gene possesses β-ring hydroxylase activity [PMID 16492736]. The enzyme has not been purified and characterized.
   enzyme: Carotene epsilon-monooxygenase, chloroplastic, encoded by LUT1 (AT3G53130); evidence: PMID 12782726, 11587509, 8837513, 14709673. Note: A number of Arabidopsis thaliana mutants affected in the LUT1 gene were shown to be defective in the production of lutein from zeinoxanthin, indicating that the enzyme encoded by this gene possesses ε-hydroxylase activity [PMID 14709673, 8837513]. The enzyme has not been purified and characterized.
- a [glycerolipid]-palmitate + dioxygen + a reduced ferredoxin [iron-sulfur] cluster + H+ => a [glycerolipid]-(3E)-hexadec-3-enoate + H2O + an oxidized ferredoxin [iron-sulfur] cluster (EC 1.14.19.43; RXN-16053)
   enzyme: palmitoyl-[glycerolipid] 3-(E)-desaturase, encoded by AT2G22890, AT1G62190
   enzyme: Fatty acid desaturase 4, chloroplastic, encoded by fad4 (AT4G27030); located in chloroplast; evidence: PMID 19682287. Note: Palmitate desaturase is highly substrate specific. It introduces a delta-3 trans double bond at palmitate at the sn-2 position of phosphatidylglycerol. Another palmitate desaturase encoded by fad5 is also highly substrate specific which introduces a delta-7 double bond at palmitate at the sn-2 position of monogalactosyldiacylglycerol. The FAD4 gene has recently been cloned.
- (+)-taxifolin + dioxygen + NAD(P)H + H+ => 2,3-dihydrogossypetin + H2O + NAD(P)+ (EC 1.14.13.19; TAXIFOLIN-8-MONOOXYGENASE-RXN)
   enzyme: taxifolin 8-monooxygenase, encoded by AT4G15760, AT4G15765
- a C28 steroid + dioxygen + a reduced [NADPH-hemoprotein reductase] => a (22S)-22-hydroxy-C28-steroid + H2O + an oxidized [NADPH-hemoprotein reductase] (EC 1.14.14.178; RXN-22825)
   enzyme: steroid 22S-hydroxylase, encoded by AT5G14400
   enzyme: steroid 22α-hydroxylase, encoded by CYP90B1 (AT3G50660); evidence: PMID 16460510, 11489171, 11319239, 12350224. Note: In Arabidopsis DWF4 encodes a cytochrome P450 monooxygenases described as a steroid 22α hydroxylase [PMID 11489171]. The phenotype of Arabidopsis dwf4 mutant plants, shown to accumulate 22α-hydroxylated precursors, is rescued by feeding of 22α-hydroxylated brassinosteroids to the mutant plants. Similarly, the ectopic overexpression of the DWF4 cDNA [PMID 11489171] increases the levels of 22α-hydroxylated brassinosteroids. Brassinazole, a triazole-type brassinosteroid biosynthesis inhibitor inducing dwarfism in various plant species, was shown to inhibit hydroxylation of brassinosteroids at position C-22 by binding the DWF4 protein. Key notes on the enzyme: Addition of brassinazole to the E.coli-expressed recombinant DWF4 protein induced a type II absorbance shift of the heme Soret band from 416 to 421 nm, indicating that the triazole group of brassinazole directly coordinates with the heme iron of DWF4. The dissociation constant Kd for brassinazole is 1.05 μM [PMID 11319239]. Similarly, the triazole-type fungicide triadimefon was shown to induce a brassinosteroid-deficient phenotype and to bind the DWF4 protein (Kd=2.5 μM) [PMID 12350224]. In both experiments, the recombinant DWF4 proteins was unable to catalyze the conversion of campesterol to its hydroxylated form. The lack of electron-transport system (NADPH-cytochrome P450 reductase, cytochrome b5, NADH- cytochrome b5 reductase) in E.coli was postulated to be the cause of this observation [PMID 12350224, 11319239]. In a recent report, however, the gene was reported to have been expressed in E. coli from which it was partially purified [PMID 16460510]. The recombinant protein was able to catalyze the hydroxylation of a variety of C27, C28 and C29 sterols: cholesterol (C27) was the best substrate, followed by campesterol (C28), while sitosterol (C29) was a poor substrate [PMID 16460510].
- strychnine + dioxygen + a reduced [NADPH-hemoprotein reductase] => 10-hydroxystrychnine + H2O + an oxidized [NADPH-hemoprotein reductase] (EC 1.14.14.189; RXN-24560)
   enzyme: strychnine 10-hydroxylase, encoded by AT2G25160
- (4R)-4-hydroxy-D-proline + dioxygen + a reduced electron acceptor => 1-pyrroline-4-hydroxy-2-carboxylate + 2 H2O + an oxidized electron acceptor + H+ (EC 1.14.19; RXN-8003)
   enzyme: enzyme, encoded by AT5G48440
- (22R,23R)-22,23-dihydroxycampesterol + dioxygen + a reduced [NADPH-hemoprotein reductase] => (22R,23R)-22,23-dihydroxy-campest-4-en-3-one + H2O + an oxidized [NADPH-hemoprotein reductase] (EC 1.14.19.79; RXN-11533)
   enzyme: 3beta,22alpha-dihydroxysteroid 3-dehydrogenase, encoded by CYP90A1 (AT5G05690); evidence: PMID 8612270
- geraniol + dioxygen + a reduced [NADPH-hemoprotein reductase] => (6E)-8-hydroxygeraniol + an oxidized [NADPH-hemoprotein reductase] + H2O (EC 1.14.14.83; RXN-8197)
   enzyme: geraniol 8-hydroxylase, encoded by AT2G45570, AT1G33730, AT3G61040, AT3G61035, AT2G45580, AT1G33720
   enzyme: geraniol 10-hydroxylase, encoded by AT2G45560, AT2G45550
- L-proline + 2-oxoglutarate + dioxygen => trans-4-hydroxy-L-proline + succinate + CO2 (EC 1.14.11.57; RXN490-3641)
   enzyme: L-proline trans-4-hydroxylase, encoded by AT4G16765
- (E)-(indol-3-yl)acetaldehyde oxime + dioxygen + a reduced [NADPH-hemoprotein reductase] => dehydro(indole-3-yl)acetonitrile + H2O + an oxidized [NADPH-hemoprotein reductase] (EC 1.14.14; RXN-19835)
   enzyme: enzyme, encoded by AT4G20235, AT4G13290
   enzyme: indoleacetaldoxime dehydratase, encoded by CYP71A13 (AT2G30770)
- 1-chloro-2-nitrobenzene + dioxygen + NADH => 3-chlorocatechol + nitrite + NAD+ (EC 1.14.12.23; RXN-16792)
   enzyme: nitroarene dioxygenase, encoded by AT1G71500
- 1-(hexacosanoyl)-2-acyl-[glycerolipid] + dioxygen + a ferrocytochrome b5 + H+ => 1-[(17Z)-hexacos-17-enoyl]-2-acyl-[glycerolipid] + H2O + a ferricytochrome b5 (EC 1.14.19.75; RXN-16238)
   enzyme: very-long-chain acyl-lipid omega-9 desaturase, encoded by AT1G06100, AT1G06360
   enzyme: Delta-9 desaturase-like 4 protein, encoded by AT1G06350; evidence: PMID 23175755
   enzyme: Delta-9 acyl-lipid desaturase 1, encoded by AT1G06080; evidence: PMID 23175755
   enzyme: Delta-9 desaturase-like 1 protein, encoded by AT1G06090; evidence: PMID 23175755
   enzyme: Delta-9 desaturase-like 3 protein, encoded by AT1G06120; evidence: PMID 23175755
   enzyme: Delta-9 acyl-lipid desaturase 2, encoded by AT2G31360; evidence: PMID 23175755
- genistein + a reduced [NADPH-hemoprotein reductase] + dioxygen => 2'-hydroxygenistein + an oxidized [NADPH-hemoprotein reductase] + H2O (EC 1.14.14.90; RXN-7141)
   enzyme: isoflavone 2'-hydroxylase, encoded by AT1G66540, AT3G28740, AT4G37330, AT4G37370, AT4G37320
   enzyme: CYP81F4 monooxygenase, encoded by AT4G37410
- marnerol + dioxygen + a reduced [NADPH-hemoprotein reductase] => 23-hydroxymarnerol + an oxidized [NADPH-hemoprotein reductase] + H2O (EC 1.14.14; RXN-19694)
   enzyme: enzyme, encoded by AT5G42590, AT4G20235
- a 5-methoxy-2-methyl-3-(all-trans-polyprenyl)benzene-1,4-diol + dioxygen + a reduced electron acceptor => a 3-demethyubiquinol + H2O + an oxidized electron acceptor (EC 1.14.99.60; RXN-18458)
   enzyme: 3-demethoxyubiquinol 3-hydroxylase, encoded by AT1G24340
- daidzein + a reduced [NADPH-hemoprotein reductase] + dioxygen => 2'-hydroxydaidzein + an oxidized [NADPH-hemoprotein reductase] + H2O (EC 1.14.14.90; RXN-4501)
   enzyme: isoflavone 2'-hydroxylase, encoded by AT1G66540, AT3G28740, AT4G37330, AT4G37370, AT4G37320
   enzyme: CYP81F4 monooxygenase, encoded by AT4G37410
- 5-methoxy-2-methyl-3-(all-trans-hexaprenyl)benzene-1,4-diol + dioxygen + a reduced electron acceptor => 3-demethylubiquinol-6 + H2O + an oxidized electron acceptor (EC 1.14.99.60; RXN3O-75)
   enzyme: 3-demethoxyubiquinol 3-hydroxylase, encoded by AT1G24340
- an N6-methyladenine in DNA + 2-oxoglutarate + dioxygen => an adenine in DNA + formaldehyde + succinate + CO2 (EC 1.14.11.51; RXN-17812)
   enzyme: DNA N(6)-methyladenine demethylase, encoded by AT3G14140, AT5G01780, AT1G11780, AT3G14160
- a Δ7-sterol + dioxygen + 2 ferrocytochrome b5 + 2 H+ <=> a Δ5,7-sterol + 2 H2O + 2 ferricytochrome b5 (EC 1.14.19.20; RXN-16378)
   enzyme: Delta(7)-sterol 5(6)-desaturase, encoded by AT3G02590
   enzyme: Δ⁷-sterol-C5-desaturase, encoded by DWF7 (AT3G02580)
- tax-11(12)-ene 4β,20-epoxide + dioxygen + a reduced [NADPH-hemoprotein reductase] => 4β,20-epoxy-5α-hydroxy-tax-11(12)-ene + H2O + an oxidized [NADPH-hemoprotein reductase] (EC 1.14.14.176; RXN-24301)
   enzyme: taxadiene 5alpha-hydroxylase, encoded by AT2G42850
- 11-oxo-β-amyrin + 3 reduced [NADPH-hemoprotein reductase] + 3 dioxygen => glycyrrhetinate + 3 oxidized [NADPH-hemoprotein reductase] + 4 H2O + H+ (EC 1.14.14.115; RXN-13506)
   enzyme: 11-oxo-beta-amyrin 30-oxidase, encoded by AT3G14620, AT3G14660
- biochanin-A + dioxygen + a reduced [NADPH-hemoprotein reductase] => pratensein + an oxidized [NADPH-hemoprotein reductase] + H2O (EC 1.14.14.88; RXN-3761)
   enzyme: Cytochrome P450 81F2, encoded by AT5G57220; evidence: PMID 21317374. Note: In Arabidopsis, there are four members in the CYP81F subfamily. Heterologous expression and enzyme assay indicated that all four catalyzed the conversion of I3M to 1OH-I3M. However, Genetics data indicated that CYP81F4 is mainly responsible for the generation of 1MO-I3M, the downstream methylated product of 1OH-I3M, in vivo. 1MO-I3M was virtually absent in CYP81F4 knockout mutants [PMID 21317374]. CYP81F1, CYP81F2 and CYP81F3, but not CYP81F4, catalyzed the conversion of I3M to 4OH-I3M. But mutant glucosinolate profiling data only supported the in vivo role of CYP81F2 and CYP81F3. The biological role of CYP81F1 remains to be identified [PMID 21317374].
   enzyme: isoflavone 3'-hydroxylase, encoded by AT4G37310
   enzyme: Cytochrome P450 81F3, encoded by AT4G37400; evidence: PMID 21317374. Note: In Arabidopsis, there are four members in the CYP81F subfamily. Heterologous expression and enzyme assay indicated that all four catalyzed the conversion of I3M to 1OH-I3M. However, Genetics data indicated that CYP81F4 is mainly responsible for the generation of 1MO-I3M, the downstream methylated product of 1OH-I3M, in vivo. 1MO-I3M was virtually absent in CYP81F4 knockout mutants [PMID 21317374]. CYP81F1, CYP81F2 and CYP81F3, but not CYP81F4, catalyzed the conversion of I3M to 4OH-I3M. But mutant glucosinolate profiling data only supported the in vivo role of CYP81F2 and CYP81F3. The biological role of CYP81F1 remains to be identified [PMID 21317374].
- nitrobenzene + dioxygen + NADH => catechol + nitrite + NAD+ (EC 1.14.12.23; RXN-3661)
   enzyme: nitroarene dioxygenase, encoded by AT1G71500
- dioxygen + a reduced electron acceptor + all-trans neurosporene <=> 2 H2O + an oxidized electron acceptor + all-trans-lycopene (EC 1.14.99.30; 1.14.99.30-RXN)
   enzyme: ζ-carotene desaturase, encoded by ZDS (AT3G04870.1)
